UMP biosynthesis via salvage pathway in Campylobacter concisus (strain 13826)

Class: Pyrimidine metabolism

Sub-pathway: UMP from uracil
Step 1 of 1: Uracil phosphoribosyltransferase, gene upp (Ccon26_16320), UniProt A7ZFB7, EC 2.4.2.9
  UMP + diphosphate = 5-phospho-alpha-D-ribose 1-diphosphate + uracil [RHEA:13017]
  Cofactors: Mg(2+)
  Regulation: Allosterically activated by GTP.
  Evidence for the pathway: by sequence model
